A lipid-related gene of Mus musculus (LIPID MAPS Proteome Database).

EC Number: 2.4.99.-
Function: Involved in the synthesis of sialyl-paragloboside, a precursor of sialyl-Lewis X determinant. Has a alpha-2,3- sialyltransferase activity toward Gal-beta1,4-GlcNAc structure on glycoproteins and glycolipids. Has a restricted substrate specificity, it utilizes Gal-beta1,4-GlcNAc on glycoproteins, and neolactotetraosylceramide and neolactohexaosylceramide, but not lactotetraosylceramide, lactosylceramide or asialo-GM1 (By similarity). {ECO:0000250}.
Similarity: Belongs to the glycosyltransferase 29 family. {ECO:0000305}.
Subcellular Location: Golgi apparatus membrane {ECO:0000305}; Single-pass type II membrane protein {ECO:0000305}.
KEGG pathways: Metabolic pathways
Reactome pathways: Keratan sulfate biosynthesis; Pre-NOTCH Processing in Golgi; Sialic acid metabolism
GO function: beta-galactoside alpha-2,3-sialyltransferase activity (ISS); sialyltransferase activity (ISO)
GO process: cellular protein modification process (ISS); cellular response to interleukin-6 (ISS); glycolipid metabolic process (ISS); oligosaccharide metabolic process (ISS); protein glycosylation (IEA); sialylation (ISO)
GO component: extracellular vesicular exosome (IEA); integral component of Golgi membrane (IEA)
Domains: Glycosyl transferase, family 29; Sialyltransferase

Together, these records describe St3gal6, ST3 beta-galactoside alpha-2,3-sialyltransferase 6 (Mus musculus).